EC 3.1.1.32: phospholipase A1 (BRENDA) (part 5 of 7)
Reaction: phosphatidylcholine + H2O = 2-acylglycerophosphocholine + a carboxylate

Source tissue:
- broad expression of LIPI and LIPH, expression profiles, overview; Gallus gallus [Hesse 2012]
- not expressed in SIMA cell, SH-SY5Y cell, IMR-5 cell, KELLY cell, NB-1 cell, NB-2 cell, NB-3 cell, Nb-4 cell, ERMS-7 cell, ERMS-8 cell, ERMS-10 cell, ARMS-7 cell, ARMS-8 cell, ARMS-9 cell, ARMS-10 cell, adrenal gland, prostate gland, uterus, salivary gland, skeletal muscle, thymus, adult brain, cerebellum, fetal liver kidney, bone marrow, liver, lung, heart, and placenta; Homo sapiens [Foell 2008]
- the enzyme protein shows strong colocalization with the Sec23 protein in a number of tissues, including oocyte and male accessory gland; Drosophila melanogaster [Kunduri 2014]
- A-673 cell; Homo sapiens [Foell 2008]
- amastigote (infective); Trypanosoma cruzi [Belaunzaran 2013]
- amastigote (infective stage, high enzyme activity); Trypanosoma cruzi [Belaunzaran 2007]
- aortic endothelial cell; Homo sapiens [Shiu 2008]
- blood plasma; Homo sapiens [Badellino 2008]
- blood platelet; Homo sapiens [Bolen 2011]
- blood platelet (isozyme PS-PLA1 or PLA1A); Rattus norvegicus [Aoki 2007]
- blood platelet (isozyme mPA-PLA1alpha); Mus musculus [Aoki 2007]
- bone marrow; Mus musculus [Flesch 1985]
- brain; Rattus norvegicus, Bos taurus, Mus musculus [Ueda 1993a, Woelk 1974, Woelk 1973, Ueda 1993b, Higgs 1996, Pete 1995, Pete 1994, Uchiyama 1999, Uyama 2009]
- brain (high expression level); Homo sapiens [Baba 2014]
- brain (isozyme mPA-PLA1alpha); Mus musculus [Aoki 2007]
- brain (low expression in fetal brain); Homo sapiens [Foell 2008]
- brain (low mRNA levels); Homo sapiens [Sonoda 2002]
- brain (northern analysis); Homo sapiens [Nakajima 2002]
- brain (the enzyme is secreted by the cells of the blood-brain barrier); Homo sapiens [Chen 2007]
- caput epididymis; Mus musculus [Baba 2014]
- cauda epididymis; Mus musculus [Baba 2014]
- cell culture (fibroblast); Rattus norvegicus [Nassogne 2004]
- colon (high mRNA levels); Homo sapiens [Sonoda 2002]
- colon (isozyme mPA-PLA1alpha); Mus musculus [Aoki 2007]
- commercial preparation; Thermomyces lanuginosus, Aspergillus oryzae [Lim 2015, El Alaoui 2016, Li 2016]
- commercial preparation (fusion protein of Thermomyces lanuginosus lipase and an extra C-terminal region of Fusarium oxysporum lipase); Thermomyces lanuginosus [Goni 2018, Bang 2016, Xin 2017]
- coronary artery endothelial cell; Homo sapiens [Badellino 2008]
- culture medium; Tetrahymena pyriformis, Tetrahymena thermophila [Arai 1986, Guberman 1999]
- endothelium (isozyme endothelial lipase); Cavia porcellus, Mus musculus, Homo sapiens, Rattus norvegicus [Aoki 2007]
- epimastigote; Trypanosoma cruzi [Belaunzaran 2013]
- epimastigote (non-infective stage, low enzyme activity); Trypanosoma cruzi [Belaunzaran 2007]
- Ewing's family tumor cell; Homo sapiens [Foell 2008]
- fibroblast (cultured cells); Rattus norvegicus [Nassogne 2004]
- flower (upper parts of stamen filaments in middle-stage flower buds); Arabidopsis thaliana [Ishiguro 2001]
- head; Drosophila melanogaster [Kunduri 2014]
- heart; Rattus norvegicus, Cavia porcellus, Mesocricetus auratus [Nalbone 1986, Badiani 1995, Badiani 1992, Cao 1987]
- heart (isozyme PS-PLA1 or PLA1A); Rattus norvegicus [Aoki 2007]
- heart (isozyme mPA-PLA1alpha); Mus musculus [Aoki 2007]
- heart (low mRNA levels); Homo sapiens [Sonoda 2002]
- heart (northern analysis); Homo sapiens [Nakajima 2002]
- HeLa cell; Homo sapiens [Morikawa 2009, Baba 2014]
- hemolymph; Manduca sexta [Nieder 1983]
- hepatocyte; Rattus norvegicus [Schmidt 1990]
- kidney; Rattus norvegicus [Hostetler 1991, Hostetler 1990]
- kidney (cortex, only one isoenzyme); Rattus norvegicus [Hostetler 1986]
- kidney (high mRNA levels); Homo sapiens [Sonoda 2002]
- kidney (isozyme mPA-PLA1alpha); Mus musculus [Aoki 2007]
- kidney (northern analysis); Homo sapiens [Nakajima 2002]
- liver; Homo sapiens, Rattus norvegicus [L๖ffler 1987, Hostetler 1982, Waite 1981, Piret 2005]
- liver (isozyme hepatic lipase); Cavia porcellus, Mus musculus, Homo sapiens, Rattus norvegicus [Aoki 2007]
- liver (northern analysis); Homo sapiens [Nakajima 2002]
- lung (high mRNA levels); Homo sapiens [Sonoda 2002]
- lung (isozyme PS-PLA1 or PLA1A); Rattus norvegicus [Aoki 2007]
- lung (isozyme mPA-PLA1alpha); Mus musculus [Aoki 2007]
- lung (northern analysis); Homo sapiens [Nakajima 2002]
- macrophage; Mus musculus, Homo sapiens [Flesch 1985, Qiu 2009]
- male accessory gland; Drosophila melanogaster [Kunduri 2014]
- mast cell (peritoneal, isozyme PS-PLA1 or PLA1A); Rattus norvegicus [Aoki 2007]
- muscle; Katsuwonus pelamis [Satouchi 1994, Hirano 2000]
- oocyte; Drosophila melanogaster [Kunduri 2014]
- ovary (PLA1 activity is predominant in the ovaries); Katsuwonus pelamis [Hiratsuka 2008]
- ovary (high mRNA levels); Homo sapiens [Sonoda 2002]
- ovary (isozyme mPA-PLA1alpha); Mus musculus [Aoki 2007]
- oviduct (enzyme is the major phospholipase activity present in oviductal fluid); Meleagris gallopavo [Douard 2004]
- pancreas; Cavia porcellus, Bos taurus, Homo sapiens, Sus scrofa [Fauvel 1984a, Fauvel 1981, Van den Bosch 1974, Withers-Martinez 1996, Fauvel 1984b, Eydoux 2008, Aloulou 2014]
- pancreas (high mRNA levels); Homo sapiens [Sonoda 2002]
- pancreas (northern analysis); Homo sapiens [Nakajima 2002]
- pancreas (pancreatic lipase-related protein 2); Cavia porcellus, Homo sapiens, Rattus norvegicus [Aoki 2007]
- pancreas (pancreatic lipase-related protein 2, isozyme mPA-PLA1alpha); Mus musculus [Aoki 2007]
- pancreatic acinar cell; Homo sapiens [Aoki 2007]
- pancreatic juice; Homo sapiens [Aoki 2007]
- placenta (northern analysis); Homo sapiens [Nakajima 2002]
- plasma; Homo sapiens [Chen 2007]
- plasma (isozyme mPA-PLA1beta); Homo sapiens [Aoki 2007]
- platelet; Sus scrofa [Miyazawa 2003]
- prostate (high mRNA levels); Homo sapiens [Sonoda 2002]
- prostate (isozyme mPA-PLA1alpha); Mus musculus [Aoki 2007]
- pulmonary artery endothelial cell; Sus scrofa [Sekharam 1991]
- pyloric cecum; Katsuwonus pelamis [Hiratsuka 2008]
- RD-ES cell; Homo sapiens [Foell 2008]
- root (the enzyme is selectively expressed in young roots at days 4-5 after germination and rapidly declines thereafter); Capsicum annuum [Seo 2008]
- semen (seminal plasma, containing several phospholipase activities); Meleagris gallopavo [Douard 2004]
- serum; Homo sapiens, Bos taurus [Bellini 1993]
- SK-N-MC cell; Homo sapiens [Foell 2008]
- skeletal muscle (northern analysis); Homo sapiens [Nakajima 2002]
- sperm (isozyme mPA-PLA1beta); Mus musculus [Aoki 2007]
- spermatozoon; Mus musculus [Baba 2014]
- spermatozoon (contains several phospholipase activities); Meleagris gallopavo [Douard 2004]
- spinal cord (low expression); Homo sapiens [Foell 2008]
- spleen (isozyme mPA-PLA1alpha); Mus musculus [Aoki 2007]
- spleen (low mRNA levels); Homo sapiens [Sonoda 2002]
- TC-32 cell; Homo sapiens [Foell 2008]
- testis; Bos taurus, Mus musculus, Rattus norvegicus, Homo sapiens [Higgs 1996, Uchiyama 1999, Lin 2000, Hiramatsu 2003, Uyama 2009]
- testis (high expression); Homo sapiens [Foell 2008]
- testis (high expression level); Mus musculus, Homo sapiens [Baba 2014]
- testis (high mRNA levels); Homo sapiens [Sonoda 2002]
- testis (isozyme mPA-PLA1alpha and isozyme mPA-PLA1beta); Mus musculus [Aoki 2007]
- THP-1 cell; Homo sapiens [Qiu 2009]
- thyroid gland (high expression); Homo sapiens [Foell 2008]
- trophozoite; Giardia intestinalis [Vargas-Villarreal 2007]
- trypomastigote; Trypanosoma cruzi [Belaunzaran 2013]
- trypomastigote (from insect and bloodstream, the latter enzyme form shows a 3fold higher activity); Trypanosoma brucei [Richmond 2007]
- trypomastigote (infective stage, high enzyme activity); Trypanosoma cruzi [Belaunzaran 2007]
- venom; Polistes dominula, Polybia paulista, Vespa basalis, Vespula vulgaris, Vespa affinis, Vespa tropica [Moawad 2005, Santos 2007, Chou 2008, Seismann 2010, Borodina 2011, Sukprasert 2013, Rungsa 2018]
- white muscle; Katsuwonus pelamis [Hirano 1997]

Post-translational modification:
- glycoprotein (indicated by binding to ConA-Sepharose); Trypanosoma cruzi [Wainszelbaum 2001]
- no glycoprotein; Vespa affinis, Vespa tropica [Sukprasert 2013, Rungsa 2018]
- side-chain modification (glycoprotein); Rattus norvegicus [Hostetler 1986, Hostetler 1982]

Variants:
- acl-8 acl-9 acl-10 triple mutations cause misorientation of seam cell divisions similar to that observed in ipla-1 mutants; Caenorhabditis elegans [Imae 2010]
- construction of a gene CG8552 null mutant; Drosophila melanogaster [Kunduri 2014]
- construction of enzyme knockout mutant HeLa cells by treatment with specific siRNA, phenotype, overview; Homo sapiens [Baba 2014]
- construction of the PLA1 deletion mutant cell line BSF lacking enzyme activity, overview; Trypanosoma brucei [Richmond 2007]
- deletion mutant of H-Rev107 lacking either N-terminal 8 or N-terminal 16 amino acids (DELTAN1, DELTAN2) or C-terminal 25 amino acids (DELTAC1). Expression of the mutants with the expected molecular masses. As for PLA1/2 activity, DELTAN1 shows very low activity (about 3% that of the wild-type), and DELTAN2 and DELTAC1 are entirely inactive; Rattus norvegicus [Uyama 2009]
- enzyme immobilization using Lewatit VP OC 1600 as immobilization carrier, method optimization, n-3 polyunsaturated fatty acids-enriched phosphatidylcholine is successfully produced with fatty acid from fish oil and phosphatidylcholine from soybean by immobilized phospholipase A1-catalyzed acidolysis, best at ratio of fatty acid to phophatidylcholine of 8:1 mol/mol, overview. The yield of phosphatidylcholine increases significantly by application of vacuum, even though a slight decrease of n-3 polyunsaturated fatty acid incorporation is observed; Fusarium oxysporum [Zhao 2014]
- enzyme immobilization using Lewatit VP OC 1600 as immobilization carrier, method, n-3 polyunsaturated fatty acids-enriched phosphatidylcholine is successfully produced with fatty acid from fish oil and phosphatidylcholine from soybean by immobilized phospholipase A1-catalyzed acidolysis, overview. The yield of phosphatidylcholine increases significantly by application of vacuum, even though a slight decrease of n-3 polyunsaturated fatty acid incorporation is observed; Thermomyces lanuginosus [Zhao 2014]
- gene lpd encoding isozyme mPA-PLA1beta, i.e. the lipid defect locus lipase LPDL, homozygous insertion mutation leads to high levels of triacylglycerols in the plasma and hepatic steatosis; Homo sapiens [Aoki 2007]
- generation of phosphatidic acid-preferring phospholipase A1 knock-out mice using targeting vector clone PGS00049_B_D06 and specific siRNA, phenotype, overview; Mus musculus [Baba 2014]
- mutants generated by mutagenic and unidirectional reassembly show lipase activity; Serratia sp. [Song 2002]
- stability and catalytic activity of phospholipase A1 in the presence of an organic solvent is enhanced by error-prone polymerase chanin reaction and DNA shuffling followed by a filter-based visual screening; Serratia sp. [Song 2000]
- thermal stability and catalytic activity of phospholipase A1 are improved by evolutionary molecular engineering; Serratia sp. [Song 2000]
- truncated enzyme mutant VipD2-621 is inactive with a primarily cytosolic localization, the loss of enzyme activity is likely not because of a folding defect of the VipD2621 point mutants because they still interact with Rab5c(Q80L); Legionella pneumophila [Gaspar 2014]
- D148N (100% of wild-type activity); Escherichia coli [Kingma 2002]
- D149A (100% of wild-type activity); Escherichia coli [Kingma 2002]
- D149N (approx. 85% of wild-type activity); Escherichia coli [Kingma 2002]
- D165A (site-directed mutagenesis of gene Vesv1); Vespula vulgaris [Borodina 2011]
- D184A (approx. 30% of wild-type activity); Escherichia coli [Kingma 2002]
- D264A (site-directed mutagenesis, substrate specificity compared to the wild-type enzyme, overview); Rickettsia prowazekii [Housley 2011]
- D286A (site-directed mutagenesis, the active site mutant shows highly reduced activity compared to the wild-type enzyme VipD); Legionella pneumophila [Gaspar 2014]
- D384A (less than 10% of wild-type activity); Arabidopsis thaliana [Noiriel 2004]
- G288A (site-directed mutagenesis, the active site mutant shows highly reduced activity compared to the wild-type enzyme VipD); Legionella pneumophila [Gaspar 2014]
- G43S (site-directed mutagenesis, the active site mutant shows highly reduced activity compared to the wild-type enzyme VipD); Legionella pneumophila [Gaspar 2014]
- G75A (site-directed mutagenesis, the active site mutant shows highly reduced activity compared to the wild-type enzyme VipD); Legionella pneumophila [Gaspar 2014]
- H218A (site-directed mutagenesis, inactive mutant); Streptomyces albidoflavus [Sugimori 2012]
- H218R (site-directed mutagenesis, the mutant shows highly reduced activity compared to the wild-type enzyme); Streptomyces albidoflavus [Sugimori 2012]
- H229A (site-directed mutagenesis of gene Vesv1, inactive mutant, that binds IgE antibodies from wasp venom allergic patients and inhibits the binding of wasp venom to IgE antibodies specific for phospholipase A1. The recombinant mutant protein is allergenic in a biological assay as demonstrated by its capability to induce histamine release of wasp venom-sensitive basophils); Vespula vulgaris [Borodina 2011]
- H26C (introduced cysteine covalently links 2 OMPLA monomers to an active dimer via disulfide bond); Escherichia coli [Kingma 2002]
- H409L (less than 10% of wild-type activity); Arabidopsis thaliana [Noiriel 2004]
- N336Q (the mutant shows a significant phospholipase A1 activity on mixed phospholipid-bile salt micelles); Homo sapiens [Eydoux 2008]
- S100A (site-directed mutagenesis, substrate specificity compared to the wild-type enzyme, overview); Rickettsia prowazekii [Housley 2011]
- S11A (site-directed mutagenesis, inactive mutant); Streptomyces albidoflavus [Sugimori 2012]
- S11D (site-directed mutagenesis, inactive mutant); Streptomyces albidoflavus [Sugimori 2012]
- S11E (site-directed mutagenesis, inactive mutant); Streptomyces albidoflavus [Sugimori 2012]
- S11T (site-directed mutagenesis, inactive mutant); Streptomyces albidoflavus [Sugimori 2012]
- S11Y (site-directed mutagenesis, inactive mutant); Streptomyces albidoflavus [Sugimori 2012]
- S137A (site-directed mutagenesis of gene Vesv1); Vespula vulgaris [Borodina 2011]
- S137G/N165A (lacks phospholipase activity); Vespula vulgaris [Seismann 2010]
- S149A (catalytically inactive); Homo sapiens [Qiu 2009]
- S152N (approx. 6% of wild-type activity); Escherichia coli [Kingma 2002]
- S177A (less than 10% of wild-type activity); Arabidopsis thaliana [Noiriel 2004]
- S216A (site-directed mutagenesis, inactive mutant); Streptomyces albidoflavus [Sugimori 2012]
- S216D (site-directed mutagenesis, the mutant shows highly reduced activity compared to the wild-type enzyme); Streptomyces albidoflavus [Sugimori 2012]
- S216E (site-directed mutagenesis, the mutant shows highly reduced activity compared to the wild-type enzyme); Streptomyces albidoflavus [Sugimori 2012]
- S216T (site-directed mutagenesis, the mutant shows 80-90% reduced activity compared to the wild-type enzyme); Streptomyces albidoflavus [Sugimori 2012]
- S216Y (site-directed mutagenesis, the mutant shows 80-90% reduced activity compared to the wild-type enzyme); Streptomyces albidoflavus [Sugimori 2012]
- S501A (loss of activity); Saccharomyces cerevisiae [Urafuji 2016]
- S537A (site-directed mutagenesis, inactive mutant); Homo sapiens [Baba 2014]
- S73A (site-directed mutagenesis, the active site mutant shows highly reduced activity compared to the wild-type enzyme VipD); Legionella pneumophila [Gaspar 2014]
- T352A (about 70% of wild-type activity); Arabidopsis thaliana [Noiriel 2004]
- V260A (site-directed mutagenesis, the mutation affects the enzyme's substrate specificity); Sus scrofa [Aloulou 2014]
- Y346F (about 30% of wild-type activity); Arabidopsis thaliana [Noiriel 2004]

References:
[Fauvel 1984a] Fauvel, J.; Chap, H.; Roques, V.; Douste-Blazy, L. Substrate specificity of two cationic lipases with high phospholipase A1 activity purified from guinea pig pancreas. II. Studies on glycerophospholipids (1984), Biochim. Biophys. Acta, 792, 72-78.
[Fauvel 1981] Fauvel, J.; Bonnefis, M.J.; Sarda, L.; Chap, H.; Thouvenot, J.P.; Douste-Blazy, L. Purification of two lipases with high phospholipase A1 activity from guinea-pig pancreas (1981), Biochim. Biophys. Acta, 663, 446-456.
[L๖ffler 1987] L๖ffler, B.M.; Kunze, H. Fractionation, biochemical characterization and lysosomal phospholipases of human liver (1987), FEBS Lett., 216, 51-56.
[Hostetler 1986] Hostetler, K.Y.; Gardner, M.F.; Giordano, J.R. Purification of lysosomal phospholipase A and demonstration of proteins that inhibit phospholipase A in a lysosomal fraction from rat kidney cortex (1986), Biochemistry, 25, 6456-6461.
[Nalbone 1986] Nalbone, G.; Hostetler, K.Y.; Leonardi, J.; Trotz, M.; Lafont, H. Partial characterization of rat heart cytosolic phospholipase A1 and demonstration of essential sulfhydryl groups (1986), Biochim. Biophys. Acta, 877, 88-95.
[Arai 1986] Arai, H.; Inoue, K.; Nishikawa, K.; Banno, Y.; Nozawa, Y.; Nojima, S. Properties of acid phospholipases in lysosome and extracellular medium of Tetrahymena pyriformis (1986), J. Biochem., 99, 125-133.
[Flesch 1985] Flesch, I.; Schmidt, B.; Ferber, E. Acylchain specificity and kinetic properties of phospholipase A1 and A2 of bone marrow-derived macrophages (1985), Z. Naturforsch. C, 40, 356-363.
[Nieder 1983] Nieder, M.; Law, J.H. A phospholipase A1 from the hemolymph of the tobacco hornworm, Manduca sexta (1983), J. Biol. Chem., 258, 4304-4310.
[Hostetler 1982] Hostetler, K.Y.; Yazaki, P.J.; van den Bosch, H. Purification of lysosomal phospholipase A. Evidence for multiple isoenzymes in rat liver (1982), J. Biol. Chem., 257, 13367-13373.
[Satouchi 1994] Satouchi, K.; Sakaguchi, M.; Shirakawa, M.; Hirano, K.; Tanaka, T. Lysophosphatidylcholine from white muscle of bonito Euthynnus pelamis (Linnaeus): involvement of phospholipase A activity for its production (1994), Biochim. Biophys. Acta, 1214, 303-308.
[Ueda 1993a] Ueda, H.; Kabayshi, T.; Kishimoto, M.; Tsutsumi, T.; Okuyama, H. A possible pathway of phosphoinositide metabolism through EDTA-insensitive phospholipase A1 followed by lysophosphoinositide-specific phospholipase C in rat brain (1993), J. Neurochem., 61, 1874-1881.
[Waite 1981] Waite, M.; Rao, R.H.; Griffin, H.; Franson, R.; Miller, C.; Sisson, P.; Frye, J. Phospholipases A1 from lysosomes and plasma membranes of rat liver (1981), Methods Enzymol., 71, 674-689.
[Woelk 1974] Woelk, H.; Peiler-Ichikawa, K.; Binaglia, L.; Goracci, G.; Porcellati, G. Distribution and properties of phospholipases A1 and A2 in synaptosomes and subsynaptosomal fractions of rat brain (1974), Hoppe-Seyler's Z. Physiol. Chem., 355, 1535-1542.
[Van den Bosch 1974] Van den Bosch, H.; Aarsman, A.J.; Van Deenen, L.L.M. Isolation and properties of a phospholipase A1 activity from beef pancreas (1974), Biochim. Biophys. Acta, 348, 197-209.
[Woelk 1973] Woelk, H.; Porcellati, G. Subcellular distribution and kinetic properties of rat brain phospholipases A1 and A2 (1973), Hoppe-Seyler's Z. Physiol. Chem., 354, 90-100.
[Withers-Martinez 1996] Withers-Martinez, C.; Carriere, F.; Bourgeois, D.; Cambillau, C. A pancreatic lipase with a phospholipase A1 activity: crystal structure of a chimeric pancreatic lipase-related protein 2 from guinea pig (1996), Structure, 4, 1363-1374.
[Badiani 1995] Badiani, K.; Arthur, G. Evidence for receptor and G-protein regulation of a phosphatidylethanolamine-hydrolysing phospholipase A1 in guinea-pig heart microsomes: stimulation of phospholipase A1 activity by DL-isoprenaline and guanine nucleotides (1995), Biochem. J., 312, 805-809.
[Bellini 1993] Bellini, F.; Bruni, A. Role of a serum phospholipase A1 in the phosphati dylserine-induced T cell inhibition (1993), FEBS Lett., 316, 1-4.
[Badiani 1992] Badiani, K.; Lu, X.; Arthur, G. Evidence for the regulation of guinea-pig heart microsomal phosphatidylcholine-hydrolysing phospholipase A1 by guanosine 5'-[gamma-thio]triphosphate (1992), Biochem. J., 288, 965-968.
[Sekharam 1991] Sekharam, K.M.; Patel, J.M.; Block, E.R. Plasma membrane-specific phospholipase A1 activation by nitrogen dioxide in pulmonary artery endothelial cells (1991), Toxicol. Appl. Pharmacol., 107, 545-554.
[Hostetler 1991] Hostetler, K.Y.; Gardner, M.F. Purification of rat kidney lysosomal phospholipase A1 (1991), Methods Enzymol., 197, 325-330.
[Schmidt 1990] Schmidt, M.; L๖ffler, B.M.; Kunze, H. Protease inhibitors reduce lysosomal acid phospholipase A1 activity in cultured rat hepatocates (1990), Biochem. Int., 20, 337-342.
[Ueda 1993b] Ueda, H.; Kobayashi, T.; Kishimoto, M.; Tsusumi, T.; Watanabe, S.; Okuyama, H. The presence of Ca2+-independent phospholipase A1 highly specific for phosphatidylinositol in bovine brain (1993), Biochem. Biophys. Res. Commun., 195, 1272-1279.
[Higgs 1996] Higgs, H.N.; Glomset, J.A. Purification and properties of a phosphatidic acid-preferring phospholipase A1 from bovine testis (1996), J. Biol. Chem., 271, 10874-10883.
[Pete 1995] Pete, M.J.; Exton, J.H. Phospholipid interactions affect substrate hydrolysis by bovine brain phospholipase A1 (1995), Biochim. Biophys. Acta, 1256, 367-373.
[Guberman 1999] Guberman, A.; Hartmann, M.; Tiedtke, A.; Florin-Christensen, J.; Florin-Christensien, M. A method for the preparation of Tetrahymena thermophila phospholipase A1 suitable for large-scale production (1999), J. Appl. Microbiol., 86, 226-230.
[Pete 1994] Pete, M.J.; Ross, A.H.; Exton, J.H. Purification and properties of phospholipase A1 from bovine brain (1994), J. Biol. Chem., 269, 19494-19500.
[Hostetler 1990] Hostetler, K.Y.; Jellison, E.J. Inhibition of kidney lysosomal phospholipase A1 by aminoglycosides is a novel variant of substrate depletion inhibition (1990), J. Pharmacol. Exp. Ther., 254, 188-191.
[Uchiyama 1999] Uchiyama, S.I.; Miyazaki, Y.; Amakasu, Y.; Kuwata, H.; Nakatani, Y.; Atsumi, G.I.; Murakami, M.; Kudo, I. Characterization of heparin low-affinity phospholipase A1 present in brain and testicular tissue (1999), J. Biochem., 125, 1001-1010.
[Hirano 1997] Hirano, K.; Tanaka, A.; Yoshizumi, K.; Tanaka, T.; Satouchi, K. Properties of phospholipase A1/transacylase in the white muscle of bonito Euthynnus pelamis (Linnaeus) (1997), J. Biochem., 122, 1160-1166.
[Fauvel 1984b] Fauvel, J.; Chap, H.; Roques, V.; Sarda, L.; Douste-Blazy, L. Substrate specificity of two cationic lipases with high phospholipase A1 activity purified from guinea pig pancreas (1984), Biochim. Biophys. Acta, 792, 65-71.
[Cao 1987] Cao, Y.Z.; Tam, S.W.; Arthur, G.; Chen, H.; Choy, P.C. The purification and characterization of a phospholipase A in hamster heart cytosol for the hydrolysis of phosphatidylcholine (1987), J. Biol. Chem., 262, 16927-16935.
[Song 2000] Song, J.K.; Rhee, J.S. Simultaneous enhancement of thermostability and catalytic activity of phospholipase A1 by evolutionary molecular engineering (2000), Appl. Environ. Microbiol., 66, 890-894.
[Song 2002] Song, J.K.; Chung, B.; Oh, Y.H.; Rhee, J.S. Construction of DNA-shuffled and incrementally truncated libraries by a mutagenic and unidirectional reassembly method: changing from a substrate specificity of phospholipase to that of lipase (2002), Appl. Environ. Microbiol., 68, 6146-6151.
[Wainszelbaum 2001] Wainszelbaum, M.; Isola, E.; Wilkowsky, S.; Cannata, J.J.B.; Florin-Christensen, J.; Florin-Christensen, M. Lysosomal phospholipase A1 in Trypanosoma cruzi: an enzyme with a possible role in the pathogenesis of Chagas' disease (2001), Biochem. J., 355, 765-770.
[Lin 2000] Lin, Q.; Higgs, H.N.; Glomset, J.A. Membrane lipids have multiple effects on interfacial catalysis by a phosphatidic acid-preferring phospholipase A1 from bovine testis (2000), Biochemistry, 39, 9335-9344.
[Hirano 2000] Hirano, K.; Okada, E.; Tanaka, T.; Satouchi, K. Purification and regiospecificity of multiple enzyme activities of phospholipase A1 from bonito muscle (2000), Biochim. Biophys. Acta, 1483, 325-333.
[Kingma 2002] Kingma, R.L.; Snijder, H.J.; Dijkstra, B.W.; Dekker, N.; Egmond, M.R. Functional importance of calcium binding sites in outer membrane phospholipase A (2002), Biochim. Biophys. Acta, 1561, 230-237.
[Miyazawa 2003] Miyazawa, D.; Ikemoto, A.; Fujii, Y.; Okuyama, H. Partial purification and characterization of phosphatidic acid-specific phospholipase A1 in porcine platelet membranes (2003), Biochim. Biophys. Acta, 1631, 17-25.
[Nakajima 2002] Nakajima, K.; Sonoda, H.; Mizoguchi, T.; Aoki, J.; Arai, H.; Nagahama, M.; Tagaya, M.; Tani, K. A novel phospholipase A1 with sequence homology to a mammalian Sec23p-interacting protein, p125 (2002), J. Biol. Chem., 277, 11329-11335.
[Sonoda 2002] Sonoda, H.; Aoki, J.; Hiramatsu, T.; Ishida, M.; Bandoh, K.; Nagai, Y.; Taguchi, R.; Inoue, K.; Arai, H. A novel phosphatidic acid-selective phospholipase A1 that produces lysophosphatidic acid (2002), J. Biol. Chem., 277, 34254-34263.
[Hiramatsu 2003] Hiramatsu, T.; Sonoda, H.; Takanezawa, Y.; Morikawa, R.; Ishida, M.; Kasahara, K.; Sanai, Y.; Taguchi, R.; Aoki, J.; Arai, H. Biochemical and molecular characterization of two phosphatidic acid-selective phospholipase A1s, mPA-PLA1alpha and mPA-PLA1beta (2003), J. Biol. Chem., 278, 49438-49447.
[Ishiguro 2001] Ishiguro, S.; Kawai-Oda, A.; Ueda, J.; Nishida, I.; Okada, K. The DEFECTIVE IN ANTHER DEHISCIENCE gene encodes a novel phospholipase A1 catalyzing the initial step of jasmonic acid biosynthesis, which synchronizes pollen maturation, anther dehiscence, and flower opening in Arabidopsis (2001), Plant Cell, 13, 2191-2209.
[Moawad 2005] Moawad, T.I.; Hoffman, D.R.; Zalat, S. Isolation, cloning and characterization of Polistes dominulus venom phospholipase A1 and its isoforms (2005), Acta Biol. Hung., 56, 261-274.
[Piret 2005] Piret, J.; Schanck, A.; Delfosse, S.; Van Bambeke, F.; Kishore, B.K.; Tulkens, P.M.; Mingeot-Leclercq, M.P. Modulation of the in vitro activity of lysosomal phospholipase A1 by membrane lipids (2005), Chem. Phys. Lipids, 133, 1-15.
[Noiriel 2004] Noiriel, A.; Benveniste, P.; Banas, A.; Stymne, S.; Bouvier-Nave, P. Expression in yeast of a novel phospholipase A1 cDNA from Arabidopsis thaliana (2004), Eur. J. Biochem., 271, 3752-3764.
[Douard 2004] Douard, V.; Gassama-Diagne, A.; Hermier, D.; Blesbois, E. Activity of phospholipases A and lysophospholipase in turkey semen and oviducal fluid (2004), Poult. Sci., 83, 1385-1393.
[Nassogne 2004] Nassogne, M.C.; Lizarraga, C.; N'Kuli, F.; Van Bambeke, F.; Van Binst, R.; Wallemacq, P.; Tulkens, P.M.; Mingeot-Leclercq, M.P.; Levade, T.; Courtoy, P.J. Cocaine induces a mixed lysosomal lipidosis in cultured fibroblasts, by inactivation of acid sphingomyelinase and inhibition of phospholipase A1 (2004), Toxicol. Appl. Pharmacol., 194, 101-110.
[Richmond 2007] Richmond, G.S.; Smith, T.K. The role and characterization of phospholipase A1 in mediating lysophosphatidylcholine synthesis in Trypanosoma brucei (2007), Biochem. J., 405, 319-329.
[Chen 2007] Chen, S.; Subbaiah, P.V. Phospholipid and fatty acid specificity of endothelial lipase: Potential role of the enzyme in the delivery of docosahexaenoic acid (DHA) to tissues (2007), Biochim. Biophys. Acta, 1771, 1319-1328.
[Aoki 2007] Aoki, J.; Inoue, A.; Makide, K.; Saiki, N.; Arai, H. Structure and function of extracellular phospholipase A1 belonging to the pancreatic lipase gene family (2007), Biochimie, 89, 197-204.
[Vargas-Villarreal 2007] Vargas-Villarreal, J.; Escobedo-Guajardo, B.L.; Mata-Cardenas, B.D.; Palacios-Corona, R.; Cortes-Gutierrez, E.; Morales-Vallarta, M.; Sampayo-Reyes, A.; Said-Fernandez, S. Activity of intracellular phospholipase A1 and A2 in Giardia lamblia (2007), J. Parasitol., 93, 979-984.
[Belaunzaran 2007] Belaunzaran, M.L.; Wainszelbaum, M.J.; Lammel, E.M.; Gimenez, G.; Aloise, M.M.; Florin-Christensen, J.; Isola, E.L. Phospholipase A1 from Trypanosoma cruzi infective stages generates lipid messengers that activate host cell protein kinase C (2007), Parasitology, 134, 491-502.
[Santos 2007] Santos, L.D.; Santos, K.S.; de Souza, B.M.; Arcuri, H.A.; Cunha-Neto, E.; Castro, F.M.; Kalil, J.E.; Palma, M.S. Purification, sequencing and structural characterization of the phospholipase A1 from the venom of the social wasp Polybia paulista (Hymenoptera, Vespidae) (2007), Toxicon, 50, 923-937.
[Chou 2008] Chou, C.C.; Hou, M.H. Crystallization and preliminary X-ray diffraction analysis of phospholipase A1 isolated from hornet (Vespa basalis) venom (2008), Acta Crystallogr. Sect. F, 64, 1118-1120.
[Qiu 2009] Qiu, G.; Hill, J.S. Endothelial lipase promotes apolipoprotein AI-mediated cholesterol efflux in THP-1 macrophages (2009), Arterioscler. Thromb. Vasc. Biol., 29, 84-91.
[Shiu 2008] Shiu, S.W.; Tan, K.C.; Huang, Y.; Wong, Y. Type 2 diabetes mellitus and endothelial lipase (2008), Atherosclerosis, 198, 441-447.
[Eydoux 2008] Eydoux, C.; Spinelli, S.; Davis, T.L.; Walker, J.R.; Seitova, A.; Dhe-Paganon, S.; De Caro, A.; Cambillau, C.; Carriere, F. Structure of human pancreatic lipase-related protein 2 with the lid in an open conformation (2008), Biochemistry, 47, 9553-9564.
[Badellino 2008] Badellino, K.O.; Wolfe, M.L.; Reilly, M.P.; Rader, D.J. Endothelial lipase is increased in vivo by inflammation in humans (2008), Circulation, 117, 678-685.
[Hiratsuka 2008] Hiratsuka, S.; Kitagawa, T.; Yamagishi, K.; Wada, S. Phospholipase A1 activity of crude enzyme extracted from the ovaries of skipjack tuna (2008), Fish. Sci., 74, 146-152.
[Foell 2008] Foell, J.L.; Hesse, M.; Volkmer, I.; Schmiedel, B.J.; Neumann, I.; Staege, M.S. Membrane-associated phospholipase A1 beta (LIPI) is an ewing tumour-associated cancer/testis antigen (2008), Pediatr. Blood Cancer, 51, 228-234.
[Seo 2008] Seo, Y.S.; Kim, E.Y.; Mang, H.G.; Kim, W.T. Heterologous expression, and biochemical and cellular characterization of CaPLA1 encoding a hot pepper phospholipase A1 homolog (2008), Plant J., 53, 895-908.
[Seismann 2010] Seismann, H.; Blank, S.; Cifuentes, L.; Braren, I.; Bredehorst, R.; Grunwald, T.; Ollert, M.; Spillner, E. Recombinant phospholipase A1 (Ves v 1) from yellow jacket venom for improved diagnosis of hymenoptera venom hypersensitivity (2010), Clin. Mol. Allergy, 8, 7-7.
[Morikawa 2009] Morikawa, R.K.; Aoki, J.; Kano, F.; Murata, M.; Yamamoto, A.; Tsujimoto, M.; Arai, H. Intracellular phospholipase A1gamma (iPLA1gamma) is a novel factor involved in coat protein complex I- and Rab6-independent retrograde transport between the endoplasmic reticulum and the Golgi complex (2009), J. Biol. Chem., 284, 26620-26630.
[Uyama 2009] Uyama, T.; Morishita, J.; Jin, X.H.; Okamoto, Y.; Tsuboi, K.; Ueda, N. The tumor suppressor gene H-Rev107 functions as a novel Ca2+-independent cytosolic phospholipase A1/2 of the thiol hydrolase type (2009), J. Lipid Res., 50, 685-693.
[Housley 2011] Housley, N.A.; Winkler, H.H.; Audia, J.P. The Rickettsia prowazekii ExoU homologue possesses phospholipase A1 (PLA1), PLA2, and Lyso-PLA2 activities and can function in the absence of any eukaryotic cofactors in vitro (2011), J. Bacteriol., 193, 4634-4642.
[Bolen 2011] Bolen, A.L.; Naren, A.P.; Yarlagadda, S.; Beranova-Giorgianni, S.; Chen, L.; Norman, D.; Baker, D.L.; Rowland, M.M.; Best, M.D.; Sano, T.; Tsukahara, T.; Liliom, K.; Igarashi, Y.; Tigyi, G. The phospholipase A1 activity of lysophospholipase A-I links platelet activation to LPA production during blood coagulation (2011), J. Lipid Res., 52, 958-970.
[Imae 2010] Imae, R.; Inoue, T.; Kimura, M.; Kanamori, T.; Tomioka, N.H.; Kage-Nakadai, E.; Mitani, S.; Arai, H. Intracellular phospholipase A1 and acyltransferase, which are involved in Caenorhabditis elegans stem cell divisions, determine the sn-1 fatty acyl chain of phosphatidylinositol (2010), Mol. Biol. Cell, 21, 3114-3124.
[Hesse 2012] Hesse, M.; Willscher, E.; Schmiedel, B.J.; Posch, S.; Golbik, R.P.; Staege, M.S. Sequence and expression of the chicken membrane-associated phospholipases A1 alpha (LIPH) and beta (LIPI) (2012), Mol. Biol. Rep., 39, 761-769.
[Borodina 2011] Borodina, I.; Jensen, B.M.; Wagner, T.; Hachem, M.A.; S?ndergaard, I.; Poulsen, L.K. Expression of enzymatically inactive wasp venom phospholipase A1 in Pichia pastoris (2011), PLoS ONE, 6, e21267.
[Aloulou 2014] Aloulou, A.; Frikha, F.; Noiriel, A.; Bou Ali, M.; Abousalham, A. Kinetic and structural characterization of triacylglycerol lipases possessing phospholipase A1 activity (2014), Biochim. Biophys. Acta, 1841, 581-587.
[Sugimori 2012] Sugimori, D.; Kano, K.; Matsumoto, Y. Purification, characterization, molecular cloning and extracellular production of a phospholipase A1 from Streptomyces albidoflavus NA297 (2012), FEBS open bio, 2, 318-327.
[Zhao 2014] Zhao, T.; No, d.a..S.; Kim, B.H.; Garcia, H.S.; Kim, Y.; Kim, I.H. Immobilized phospholipase A1-catalyzed modification of phosphatidylcholine with n-3 polyunsaturated fatty acid (2014), Food Chem., 157, 132-140.
[Baba 2014] Baba, T.; Kashiwagi, Y.; Arimitsu, N.; Kogure, T.; Edo, A.; Maruyama, T.; Nakao, K.; Nakanishi, H.; Kinoshita, M.; Frohman, M.A.; Yamamoto, A.; Tani, K. Phosphatidic acid (PA)-preferring phospholipase A1 regulates mitochondrial dynamics (2014), J. Biol. Chem., 289, 11497-11511.
[Kunduri 2014] Kunduri, G.; Yuan, C.; Parthibane, V.; Nyswaner, K.; Kanwar, R.; Nagashima, K.; Britt, S.; Mehta, N.; Kotu, V.; Porterfield, M.; Tiemeyer, M.; Dolph, P.; Acharya, U.; Acharya, J. Phosphatidic acid phospholipase A1 mediates ER-Golgi transit of a family of G protein-coupled receptors (2014), J. Cell Biol., 206, 79-96.
[Belaunzaran 2013] Belaunzaran, M.L.; Wilkowsky, S.E.; Lammel, E.M.; Gimenez, G.; Bott, E.; Barbieri, M.A.; de Isola, E.L. Phospholipase A1: a novel virulence factor in Trypanosoma cruzi (2013), Mol. Biochem. Parasitol., 187, 77-86.
[Gaspar 2014] Gaspar, A.H.; Machner, M.P. VipD is a Rab5-activated phospholipase A1 that protects Legionella pneumophila from endosomal fusion (2014), Proc. Natl. Acad. Sci. USA, 111, 4560-4565.
[Sukprasert 2013] Sukprasert, S.; Rungsa, P.; Uawonggul, N.; Incamnoi, P.; Thammasirirak, S.; Daduang, J.; Daduang, S. Purification and structural characterisation of phospholipase A1 (Vespapase, Ves a 1) from Thai banded tiger wasp (Vespa affinis) venom (2013), Toxicon, 61, 151-164.
[Goni 2018] Goni, M.; Pacheco, C.; Constenla, D.; Carelli, A. Solvent-free enzymatic hydrolysis of non-polar lipids in crude sunflower lecithin using phospholipase A1 (Lecitase Ultra) (2018), Biocatal. Biotransform., 36, 341-351 .
[Urafuji 2016] Urafuji, K.; Arioka, M. Yor022c protein is a phospholipase A1 that localizes to themitochondrial matrix (2016), Biochem. Biophys. Res. Commun., 480, 302-308 .
[Lim 2015] Lim, C.; Kim, B.; Kim, I.; Lee, M. Modeling and optimization of phospholipase A1-catalyzed hydrolysis of phosphatidylcholine using response surface methodology for lysophosphatidylcholine production (2015), Biotechnol. Prog., 31, 35-41 .
[Bang 2016] Bang, H.J.; Kim, I.H.; Kim, B.H. Phospholipase A1-catalyzed hydrolysis of soy phosphatidylcholine to prepare L-alpha-glycerylphosphorylcholine in organic-aqueous media (2016), Food Chem., 190, 201-206 .
[Xin 2017] Xin, R.; Khan, F.I.; Zhao, Z.; Zhang, Z.; Yang, B.; Wang, Y. A comparative study on kinetics and substrate specificities of phospholipase A1 with Thermomyces lanuginosus lipase (2017), J. Colloid Interface Sci., 488, 149-154 .
[El Alaoui 2016] El Alaoui, M.; Soulere, L.; Noiriel, A.; Popowycz, F.; Khatib, A.; Queneau, Y.; Abousalham, A. A continuous spectrophotometric assay that distinguishes between phospholipase A1 and A2 activities (2016), J. Lipid Res., 57, 1589-1597 .
[Li 2016] Li, Z.; Liu, H.; Zhao, G.; Wang, P.; Wang, L.; Wu, H.; Fang, X.; Sun, X.; Wu, X.; Zheng, Z. Enhancing the performance of a phospholipase A1 for oil degumming by bio-imprinting and immobilization (2016), J. Mol. Catal. B, 123, 122-131 .
[Rungsa 2018] Rungsa, P.; Peigneur, S.; Daduang, S.; Tytgat, J. Purification and biochemical characterization of VesT1s, a novel phospholipase A1 isoform isolated from the venom of the greater banded wasp Vespa tropica (2018), Toxicon, 148, 74-84 .